perfluorotridecanoic acid
Homo sapiens, Comparative Toxicogenomics Database, MeSH C000720141

Perfluorotridecanoic acid results in increased expression of mRNA:
- GPAM, PCK2, SOD1 (PMID 35337807)

Perfluorotridecanoic acid results in decreased activity of protein:
- HSD11B2 (PMID 36878351)
- HSD3B1 (PMID 36122607)
- SRD5A1 (PMID 38574835)

Effects on cell and tissue processes:
- perfluorotridecanoic acid results in increased positive regulation of lipid storage, in Liver, Hepatocytes (PMID 35337807)
